Candidate Homo sapiens genes, from OCR of the figure and alias matching: CD4, MICE, IL5

Caption: Schematic presentation of low-dose IR-induced immune effects in the spleen of mice, according to Cho et al. [274]. Distinct mitochondria-dependent pathways for the activation or suppression of immune effects are indicated. The upregulation of cytokines IFN-γ, IL-4, and IL-5 in TH1LTH2 cells leads to the activation of the immune response. The downregulation of cytokines TGFβ1, and TGFβ3) in T regular cells (Treg cells) leads to the suppression of the immune response
Paper: Low-Dose Non-Targeted Effects and Mitochondrial Control. Dietrich Averbeck, et al. Int J Mol Sci. 2023 Jul;24(14). PMC10380638, F5
Pathway figure: Schematic presentation of low-dose IR-induced immune effects in the spleen of mice, according to Cho et al
